dync2h1 (ZFIN:ZDB-GENE-100217-1)
GO-CAM causal activity model. Organism: Danio rerio.

Annotated activities:
- dync2h1 acts causally upstream of or within cilium assembly [mutant phenotype: PMID 27207957]
- dync2h1 acts causally upstream of or within intraciliary transport [mutant phenotype: PMID 19474410]
Other statements:
- dync2h1 (located in non-motile cilium) [mutant phenotype: PMID 19474410]